MNXR117431: GDP-4-amino-4,6-dideoxy-alpha-D-N-acetylglucosamine aminotransferase

Reaction: GDP-2-acetamido-2,6-dideoxy-alpha-D-xylo-hexos-4-ulose + L-glutamate = GDP-4-amino-4,6-dideoxy-alpha-D-N-acetylglucosamine + 2-oxoglutarate
Mass and charge balanced.
EC numbers: 2.6.1

The same reaction in each source database:
- MetaCyc RXN-12234 (GDP-4-amino-4,6-dideoxy-alpha-D-N-acetylglucosamine aminotransferase): GDP-2-acetamido-2,6-dideoxy-alpha-D-xylo-hexos-4-ulose + L-glutamate <=> GDP-4-amino-4,6-dideoxy-alpha-D-N-acetylglucosamine + 2-oxoglutarate
- ModelSEED rxn22644 (GDP-4-amino-4,6-dideoxy-alpha-D-N-acetylglucosamine aminotransferase; RXN-12234.c): L-Glutamate + GDP-2-acetamido-2,6-dideoxy-alpha-D-xylo-hexos-4-ulose = 2-Oxoglutarate + GDP-4-amino-4,6-dideoxy-alpha-D-N-acetylglucosamine
